Category: intracellular (part 5 of 5)
Organism: Homo sapiens
Source: OmniPath, locational category of intercellular communication

Members (17267):
- SPTSSA, SPTSSB, SPTY2D1, SPX, SPZ1, SQLE, SQOR, SQSTM1, SRA1, SRARP, SRBD1, SRC, SRCAP, SRCIN1, SRD5A1, SRD5A2, SRD5A3, SREBF1, SREBF2, SREK1, SREK1IP1, SRF, SRFBP1, SRGAP1, SRGAP2, SRGAP2C, SRGAP3, SRGN, SRI, SRL, SRM, SRMS, SRP14, SRP19, SRP54, SRP68, SRP72, SRP9, SRPK1, SRPK2, SRPK3, SRPRA, SRPRB, SRPX, SRPX2, SRR, SRRD, SRRM1, SRRM2, SRRM3
- SRRM4, SRRT, SRSF1, SRSF10, SRSF11, SRSF12, SRSF2, SRSF3, SRSF4, SRSF5, SRSF6, SRSF7, SRSF8, SRSF9, SRSP, SRXN1, SRY, SS18, SS18L1, SS18L2, SSB, SSBP1, SSBP2, SSBP3, SSBP4, SSC4D, SSC5D, SSH1, SSH2, SSH3, SSNA1, SSPN, SSR1, SSR2, SSR3, SSR4, SSRP1, SST, SSTR1, SSTR2, SSTR3, SSTR5, SSU72, SSU72L1, SSU72L2, SSU72L3, SSU72L4, SSU72L5, SSU72L6, SSUH2
- SSX1, SSX2, SSX2IP, SSX3, SSX4, SSX5, SSX6P, SSX7, SSX8P, SSX9P, ST13, ST13P4, ST13P5, ST14, ST18, ST20-AS1, ST3GAL1, ST3GAL2, ST3GAL3, ST3GAL4, ST3GAL5, ST3GAL6, ST6GAL1, ST6GAL2, ST6GALNAC1, ST6GALNAC2, ST6GALNAC3, ST6GALNAC4, ST6GALNAC5, ST6GALNAC6, ST7, ST7L, ST8SIA1, ST8SIA2, ST8SIA3, ST8SIA4, ST8SIA5, ST8SIA6, STAB1, STAB2, STAC, STAC2, STAC3, STAG1, STAG2, STAG3, STAG3L1, STAG3L2, STAG3L3, STAM
- STAM2, STAMBP, STAMBPL1, STAP1, STAP2, STAR, STARD10, STARD13, STARD3, STARD3NL, STARD4, STARD5, STARD7, STARD8, STARD9, STAT1, STAT2, STAT3, STAT4, STAT5A, STAT5B, STAT6, STAU1, STAU2, STBD1, STC1, STC2, STEAP1, STEAP1B, STEAP2, STEAP3, STEAP4, STEEP1, STH, STIL, STIM1, STIM2, STIMATE, STING1, STIP1, STK10, STK11, STK11IP, STK16, STK17A, STK17B, STK24, STK25, STK26, STK3
- STK31, STK32A, STK32B, STK32C, STK33, STK35, STK36, STK38, STK38L, STK39, STK4, STK40, STKLD1, STMN1, STMN2, STMN3, STMN4, STMP1, STN1, STOM, STOML1, STOML2, STOML3, STON1, STON2, STOX1, STOX2, STPG1, STPG2, STPG3, STPG4, STRA6, STRA8, STRADA, STRADB, STRAP, STRBP, STRIP1, STRIP2, STRIT1, STRN, STRN3, STRN4, STS, STT3A, STT3B, STUB1, STX10, STX11, STX12
- STX16, STX17, STX18, STX19, STX1A, STX1B, STX2, STX3, STX4, STX5, STX6, STX7, STX8, STXBP1, STXBP2, STXBP3, STXBP4, STXBP5, STXBP5L, STXBP6, STYK1, STYX, STYXL1, STYXL2, SUB1, SUCLA2, SUCLG1, SUCLG2, SUCO, SUDS3, SUFU, SUGCT, SUGP1, SUGP2, SUGT1, SULF1, SULF2, SULT1A1, SULT1A2, SULT1A3, SULT1A4, SULT1B1, SULT1C2, SULT1C3, SULT1C4, SULT1E1, SULT2A1, SULT2B1, SULT4A1, SULT6B1
- SUMF1, SUMF2, SUMO1, SUMO1P1, SUMO2, SUMO3, SUMO4, SUN1, SUN2, SUN3, SUN5, SUOX, SUPT16H, SUPT20H, SUPT3H, SUPT4H1, SUPT5H, SUPT6H, SUPT7L, SUPV3L1, SURF1, SURF2, SURF4, SURF6, SUSD1, SUSD3, SUSD4, SUSD5, SUSD6, SUV39H1, SUV39H2, SUZ12, SV2A, SV2B, SV2C, SVBP, SVEP1, SVIL, SVIP, SVOP, SWAP70, SWI5, SWSAP1, SWT1, SYAP1, SYBU, SYCE1, SYCE1L, SYCE2, SYCE3
- SYCN, SYCP1, SYCP2, SYCP2L, SYCP3, SYDE1, SYDE2, SYF2, SYK, SYMPK, SYN1, SYN2, SYN3, SYNC, SYNCRIP, SYNDIG1, SYNDIG1L, SYNE1, SYNE2, SYNE3, SYNE4, SYNGAP1, SYNGR1, SYNGR2, SYNGR3, SYNGR4, SYNJ1, SYNJ2, SYNJ2BP, SYNM, SYNPO, SYNPO2, SYNPO2L, SYNPR, SYNRG, SYP, SYPL1, SYPL2, SYS1, SYT1, SYT10, SYT11, SYT12, SYT13, SYT14, SYT14P1, SYT15, SYT15B, SYT16, SYT17
- SYT2, SYT3, SYT4, SYT5, SYT6, SYT7, SYT8, SYT9, SYTL1, SYTL2, SYTL3, SYTL4, SYTL5, SYVN1, SZRD1, SZT2, TAAR1, TAB1, TAB2, TAB3, TAC1, TAC3, TACC1, TACC2, TACC3, TACO1, TACSTD2, TADA1, TADA2A, TADA2B, TADA3, TAF1, TAF10, TAF11, TAF11L10, TAF11L11, TAF11L12, TAF11L13, TAF11L14, TAF11L2, TAF11L3, TAF11L4, TAF11L5, TAF11L6, TAF11L7, TAF11L8, TAF11L9, TAF12, TAF13, TAF15
- TAF1A, TAF1B, TAF1C, TAF1D, TAF1L, TAF2, TAF3, TAF4, TAF4B, TAF5, TAF5L, TAF6, TAF6L, TAF7, TAF7L, TAF8, TAF9, TAF9B, TAFA1, TAFA2, TAFA4, TAFA5, TAFAZZIN, TAGAP, TAGLN, TAGLN2, TAGLN3, TAL1, TAL2, TALDO1, TAMALIN, TAMM41, TANC1, TANC2, TANGO2, TANGO6, TANK, TAOK1, TAOK2, TAOK3, TAP1, TAP2, TAPBP, TAPBPL, TAPT1, TARBP1, TARBP2, TARDBP, TARM1, TARS1
- TARS2, TARS3, TAS1R3, TAS2R16, TASL, TASOR, TASOR2, TASP1, TAT, TATDN1, TATDN2, TATDN3, TAX1BP1, TAX1BP3, TBATA, TBC1D1, TBC1D10A, TBC1D10B, TBC1D10C, TBC1D12, TBC1D13, TBC1D14, TBC1D15, TBC1D16, TBC1D17, TBC1D19, TBC1D2, TBC1D20, TBC1D21, TBC1D22A, TBC1D22B, TBC1D23, TBC1D24, TBC1D25, TBC1D26, TBC1D2B, TBC1D3, TBC1D30, TBC1D31, TBC1D32, TBC1D3B, TBC1D3C, TBC1D3D, TBC1D3E, TBC1D3F, TBC1D3G, TBC1D3H, TBC1D3I, TBC1D3K, TBC1D3L
- TBC1D4, TBC1D5, TBC1D7, TBC1D8, TBC1D8B, TBC1D9, TBC1D9B, TBCA, TBCB, TBCC, TBCCD1, TBCD, TBCE, TBCEL, TBCK, TBK1, TBKBP1, TBL1X, TBL1XR1, TBL1Y, TBL2, TBL3, TBP, TBPL1, TBPL2, TBR1, TBRG1, TBRG4, TBX1, TBX10, TBX15, TBX18, TBX19, TBX2, TBX20, TBX21, TBX22, TBX3, TBX4, TBX5, TBX6, TBXA2R, TBXAS1, TBXT, TC2N, TCAF1, TCAF2, TCAIM, TCAP, TCEA1
- TCEA2, TCEA3, TCEAL1, TCEAL2, TCEAL3, TCEAL4, TCEAL5, TCEAL6, TCEAL7, TCEAL8, TCEAL9, TCEANC, TCEANC2, TCERG1, TCERG1L, TCF12, TCF15, TCF19, TCF20, TCF21, TCF23, TCF24, TCF25, TCF3, TCF4, TCF7, TCF7L1, TCF7L2, TCFL5, TCHH, TCHHL1, TCHP, TCIM, TCIRG1, TCL1A, TCL1B, TCN1, TCN2, TCOF1, TCP1, TCP10L, TCP11, TCP11L1, TCP11L2, TCP11X1, TCP11X2, TCTA, TCTE1, TCTN1, TCTN2
- TCTN3, TDG, TDH, TDO2, TDP1, TDP2, TDRD1, TDRD10, TDRD12, TDRD3, TDRD5, TDRD6, TDRD7, TDRD9, TDRG1, TDRKH, TDRP, TEAD1, TEAD2, TEAD3, TEAD4, TEC, TECPR1, TECPR2, TECR, TECRL, TEDC1, TEDC2, TEF, TEFM, TEK, TEKT1, TEKT2, TEKT3, TEKT4, TEKT5, TEKTIP1, TEKTL1, TELO2, TEN1, TENM1, TENM2, TENM3, TENM4, TENT2, TENT4A, TENT4B, TENT5A, TENT5B, TENT5C
- TENT5D, TEP1, TEPSIN, TERB1, TERB2, TERF1, TERF2, TERF2IP, TERT, TES, TESC, TESK1, TESK2, TESMIN, TESPA1, TET1, TET2, TET3, TEX10, TEX101, TEX11, TEX12, TEX13A, TEX13B, TEX14, TEX15, TEX19, TEX2, TEX22, TEX26, TEX261, TEX264, TEX29, TEX35, TEX36, TEX44, TEX47, TEX55, TEX9, TF, TFAM, TFAP2A, TFAP2B, TFAP2C, TFAP2D, TFAP2E, TFAP4, TFB1M, TFB2M, TFCP2
- TFCP2L1, TFDP1, TFDP2, TFDP3, TFE3, TFEB, TFEC, TFF1, TFF3, TFG, TFIP11, TFPI, TFPT, TFR2, TFRC, TG, TGDS, TGFA, TGFB1, TGFB1I1, TGFB2, TGFB3, TGFBI, TGFBR1, TGFBR2, TGFBR3, TGFBRAP1, TGIF1, TGIF2, TGIF2LX, TGIF2LY, TGM1, TGM2, TGM3, TGM4, TGM5, TGM6, TGM7, TGOLN2, TGS1, TH, THADA, THAP1, THAP10, THAP11, THAP12, THAP2, THAP3, THAP4, THAP5
- THAP6, THAP7, THAP8, THAP9, THBD, THBS1, THBS2, THBS3, THBS4, THEM4, THEM5, THEM6, THEMIS, THEMIS2, THG1L, THNSL1, THNSL2, THOC1, THOC2, THOC3, THOC5, THOC6, THOC7, THOP1, THPO, THRA, THRAP3, THRB, THRSP, THSD1, THSD4, THSD7B, THTPA, THUMPD1, THUMPD2, THUMPD3, THY1, THYN1, TIA1, TIAL1, TIAM1, TIAM2, TICAM1, TICAM2, TICRR, TIFA, TIFAB, TIGAR, TIGD1, TIGD2
- TIGD3, TIGD4, TIGD5, TIGD6, TIGD7, TIMELESS, TIMM10, TIMM10B, TIMM13, TIMM17A, TIMM17B, TIMM21, TIMM22, TIMM23, TIMM23B, TIMM29, TIMM44, TIMM50, TIMM8A, TIMM8B, TIMM9, TIMMDC1, TIMP1, TIMP2, TIMP3, TIMP4, TINAG, TINAGL1, TINCR, TINF2, TIPARP, TIPIN, TIPRL, TIRAP, TJAP1, TJP1, TJP2, TJP3, TK1, TK2, TKFC, TKT, TKTL1, TKTL2, TLCD2, TLCD3A, TLCD3B, TLCD4, TLDC2, TLE1
- TLE2, TLE3, TLE4, TLE5, TLE6, TLE7, TLK1, TLK2, TLL1, TLL2, TLN1, TLN2, TLNRD1, TLR1, TLR10, TLR2, TLR3, TLR4, TLR5, TLR6, TLR7, TLR8, TLR9, TLX1, TLX2, TLX3, TM2D1, TM2D2, TM2D3, TM4SF19, TM4SF20, TM4SF4, TM4SF5, TM6SF1, TM6SF2, TM7SF2, TM7SF3, TM9SF1, TM9SF2, TM9SF3, TM9SF4, TMA16, TMA7, TMBIM1, TMBIM4, TMBIM6, TMC2, TMC5, TMC6, TMC7
- TMC8, TMCC1, TMCC2, TMCC3, TMCO1, TMCO2, TMCO3, TMCO5A, TMCO6, TMED1, TMED10, TMED2, TMED3, TMED4, TMED5, TMED6, TMED7, TMED8, TMED9, TMEM100, TMEM101, TMEM102, TMEM104, TMEM106A, TMEM106B, TMEM106C, TMEM107, TMEM108, TMEM109, TMEM11, TMEM115, TMEM117, TMEM119, TMEM120A, TMEM120B, TMEM121, TMEM121B, TMEM123, TMEM126A, TMEM126B, TMEM127, TMEM129, TMEM130, TMEM131, TMEM131L, TMEM132A, TMEM132C, TMEM132E-DT, TMEM134, TMEM135
- TMEM138, TMEM141, TMEM143, TMEM144, TMEM147, TMEM14A, TMEM14B, TMEM14C, TMEM14DP, TMEM14EP, TMEM150A, TMEM150B, TMEM150C, TMEM151A, TMEM154, TMEM160, TMEM161A, TMEM163, TMEM164, TMEM165, TMEM167A, TMEM167B, TMEM168, TMEM169, TMEM17, TMEM170A, TMEM174, TMEM175, TMEM176A, TMEM176B, TMEM177, TMEM178A, TMEM179B, TMEM18, TMEM181, TMEM182, TMEM183A, TMEM184A, TMEM184B, TMEM184C, TMEM186, TMEM187, TMEM190, TMEM192, TMEM196, TMEM198, TMEM201, TMEM203, TMEM205, TMEM207
- TMEM208, TMEM209, TMEM210, TMEM212, TMEM213, TMEM214, TMEM216, TMEM218, TMEM222, TMEM223, TMEM225, TMEM230, TMEM231, TMEM232, TMEM234, TMEM235, TMEM237, TMEM238L, TMEM240, TMEM241, TMEM242, TMEM245, TMEM247, TMEM248, TMEM25, TMEM250, TMEM254, TMEM255B, TMEM256, TMEM258, TMEM259, TMEM260, TMEM263, TMEM266, TMEM267, TMEM268, TMEM270, TMEM276, TMEM30A, TMEM30B, TMEM31, TMEM33, TMEM35A, TMEM35B, TMEM37, TMEM38A, TMEM38B, TMEM39A, TMEM39B, TMEM40
- TMEM41A, TMEM41B, TMEM43, TMEM44, TMEM45A, TMEM45B, TMEM47, TMEM50A, TMEM50B, TMEM51, TMEM53, TMEM54, TMEM59, TMEM59L, TMEM62, TMEM63A, TMEM63B, TMEM63C, TMEM64, TMEM65, TMEM67, TMEM68, TMEM69, TMEM70, TMEM71, TMEM74, TMEM74B, TMEM79, TMEM86A, TMEM86B, TMEM87A, TMEM87B, TMEM88, TMEM89, TMEM8B, TMEM9, TMEM91, TMEM92, TMEM94, TMEM95, TMEM97, TMEM98, TMEM9B, TMF1, TMIGD1, TMIGD2, TMLHE, TMOD1, TMOD2, TMOD3
- TMOD4, TMPO, TMPPE, TMPRSS11A, TMPRSS11D, TMPRSS12, TMPRSS13, TMPRSS2, TMPRSS3, TMPRSS4, TMPRSS5, TMPRSS6, TMSB10, TMSB15A, TMSB15B, TMSB15C, TMSB4X, TMSB4Y, TMT1A, TMT1B, TMTC1, TMTC2, TMTC3, TMTC4, TMUB1, TMUB2, TMX1, TMX2, TMX3, TMX4, TNC, TNF, TNFAIP1, TNFAIP2, TNFAIP3, TNFAIP6, TNFAIP8, TNFAIP8L1, TNFAIP8L2, TNFAIP8L3, TNFRSF10A, TNFRSF10B, TNFRSF10C, TNFRSF10D, TNFRSF11A, TNFRSF12A, TNFRSF13B, TNFRSF13C, TNFRSF14, TNFRSF17
- TNFRSF19, TNFRSF1A, TNFRSF1B, TNFRSF21, TNFRSF25, TNFRSF6B, TNFRSF8, TNFRSF9, TNFSF10, TNFSF11, TNFSF12, TNFSF13, TNFSF13B, TNFSF14, TNFSF15, TNFSF4, TNFSF9, TNIK, TNIP1, TNIP2, TNIP3, TNK1, TNK2, TNKS, TNKS1BP1, TNKS2, TNMD, TNNC1, TNNC2, TNNI1, TNNI2, TNNI3, TNNI3K, TNNT1, TNNT2, TNNT3, TNP1, TNP2, TNPO1, TNPO2, TNPO3, TNRC18, TNRC6A, TNRC6B, TNRC6C, TNS1, TNS2, TNS3, TNS4, TNXA
- TNXB, TOB1, TOB2, TOE1, TOGARAM1, TOGARAM2, TOLLIP, TOM1, TOM1L1, TOM1L2, TOMM20, TOMM20L, TOMM22, TOMM34, TOMM40, TOMM40L, TOMM5, TOMM6, TOMM7, TOMM70, TOMT, TONSL, TOP1, TOP1MT, TOP2A, TOP2B, TOP3A, TOP3B, TOP6BL, TOPAZ1, TOPBP1, TOPORS, TOR1A, TOR1AIP1, TOR1AIP2, TOR1B, TOR2A, TOR3A, TOR4A, TOX, TOX2, TOX3, TOX4, TP53, TP53AIP1, TP53BP1, TP53BP2, TP53I13, TP53I3, TP53INP1
- TP53INP2, TP53RK, TP53TG3E, TP53TG5, TP63, TP73, TPBG, TPCN1, TPCN2, TPD52, TPD52L1, TPD52L2, TPD52L3, TPGS1, TPGS2, TPH1, TPH2, TPI1, TPK1, TPM1, TPM2, TPM3, TPM4, TPMT, TPO, TPP1, TPP2, TPPP, TPPP2, TPPP3, TPR, TPRA1, TPRG1, TPRG1L, TPRKB, TPRN, TPRX1, TPRX2, TPRXL, TPSAB1, TPSB2, TPST1, TPST2, TPT1, TPT1P8, TPTE, TPTE2, TPX2, TRA2A, TRA2B
- TRABD, TRABD2B, TRADD, TRAF1, TRAF2, TRAF3, TRAF3IP1, TRAF3IP2, TRAF3IP3, TRAF4, TRAF5, TRAF6, TRAF7, TRAFD1, TRAIP, TRAK1, TRAK2, TRAM1, TRAM1L1, TRAM2, TRANK1, TRAP1, TRAPPC1, TRAPPC10, TRAPPC11, TRAPPC12, TRAPPC13, TRAPPC14, TRAPPC2, TRAPPC2B, TRAPPC2L, TRAPPC3, TRAPPC3L, TRAPPC4, TRAPPC5, TRAPPC6A, TRAPPC6B, TRAPPC8, TRAPPC9, TRARG1, TRAT1, TRDMT1, TRDN, TREH, TREM1, TREM2, TREML1, TREML4, TRERF1, TREX1
- TREX2, TRH, TRHDE, TRIAP1, TRIB1, TRIB2, TRIB3, TRIM10, TRIM11, TRIM13, TRIM14, TRIM15, TRIM16, TRIM16L, TRIM17, TRIM2, TRIM21, TRIM22, TRIM23, TRIM24, TRIM25, TRIM26, TRIM27, TRIM28, TRIM29, TRIM3, TRIM31, TRIM32, TRIM33, TRIM34, TRIM35, TRIM36, TRIM37, TRIM38, TRIM39, TRIM4, TRIM40, TRIM41, TRIM42, TRIM43, TRIM43B, TRIM44, TRIM45, TRIM46, TRIM47, TRIM48, TRIM49, TRIM49B, TRIM49C, TRIM49D2
- TRIM5, TRIM50, TRIM51, TRIM51G, TRIM52, TRIM54, TRIM55, TRIM56, TRIM58, TRIM59, TRIM6, TRIM60, TRIM61, TRIM62, TRIM63, TRIM64, TRIM64B, TRIM64C, TRIM65, TRIM66, TRIM67, TRIM68, TRIM69, TRIM7, TRIM71, TRIM72, TRIM73, TRIM74, TRIM75, TRIM77, TRIM8, TRIM9, TRIML1, TRIML2, TRIO, TRIOBP, TRIP10, TRIP11, TRIP12, TRIP13, TRIP4, TRIP6, TRIQK, TRIR, TRIT1, TRMO, TRMT1, TRMT10A, TRMT10B, TRMT10C
- TRMT11, TRMT112, TRMT12, TRMT13, TRMT1L, TRMT2A, TRMT2B, TRMT44, TRMT5, TRMT6, TRMT61A, TRMT61B, TRMT9B, TRMU, TRNAU1AP, TRNP1, TRNT1, TRO, TROAP, TRPA1, TRPC1, TRPC3, TRPC4, TRPC4AP, TRPC5, TRPC6, TRPC7, TRPM1, TRPM2, TRPM3, TRPM4, TRPM6, TRPM7, TRPM8, TRPS1, TRPT1, TRPV1, TRPV2, TRPV3, TRPV4, TRPV5, TRPV6, TRRAP, TRUB1, TRUB2, TSACC, TSBP1, TSC1, TSC2, TSC22D1
- TSC22D2, TSC22D3, TSC22D4, TSEN15, TSEN2, TSEN34, TSEN54, TSFM, TSG101, TSGA10, TSGA10IP, TSGA13, TSHB, TSHZ1, TSHZ2, TSHZ3, TSKS, TSKU, TSLP, TSN, TSNARE1, TSNAX, TSNAXIP1, TSPAN1, TSPAN11, TSPAN12, TSPAN13, TSPAN14, TSPAN15, TSPAN17, TSPAN2, TSPAN3, TSPAN33, TSPAN4, TSPAN5, TSPAN6, TSPAN9, TSPO, TSPO2, TSPOAP1, TSPY1, TSPY10, TSPY2, TSPY26P, TSPY3, TSPY4, TSPY8, TSPY9, TSPYL1, TSPYL2
- TSPYL4, TSPYL5, TSPYL6, TSR1, TSR2, TSR3, TSSC4, TSSK1B, TSSK2, TSSK3, TSSK4, TSSK6, TST, TSTD1, TSTD2, TTBK1, TTBK2, TTC1, TTC12, TTC13, TTC14, TTC16, TTC17, TTC19, TTC21A, TTC21B, TTC23, TTC23L, TTC27, TTC28, TTC29, TTC3, TTC31, TTC32, TTC33, TTC36, TTC38, TTC39A, TTC39B, TTC39C, TTC4, TTC41P, TTC5, TTC7A, TTC7B, TTC8, TTC9B, TTC9C, TTF1, TTF2
- TTI1, TTI2, TTK, TTL, TTLL1, TTLL10, TTLL11, TTLL12, TTLL13, TTLL2, TTLL3, TTLL4, TTLL5, TTLL6, TTLL7, TTLL8, TTLL9, TTMP, TTN, TTPA, TTPAL, TTR, TTYH1, TTYH2, TTYH3, TUB, TUBA1A, TUBA1B, TUBA1C, TUBA3C, TUBA3D, TUBA3E, TUBA4A, TUBA4B, TUBA8, TUBAL3, TUBB, TUBB1, TUBB2A, TUBB2B, TUBB3, TUBB4A, TUBB4B, TUBB6, TUBB8, TUBB8B, TUBD1, TUBE1, TUBG1, TUBG2
- TUBGCP2, TUBGCP3, TUBGCP4, TUBGCP5, TUBGCP6, TUFM, TUFT1, TUG1, TULP1, TULP2, TULP3, TULP4, TUNAR, TUSC1, TUSC2, TUSC3, TUT1, TUT4, TUT7, TVP23A, TVP23B, TVP23C, TWF1, TWF2, TWIST1, TWIST2, TWNK, TWSG1, TXK, TXLNA, TXLNB, TXLNG, TXN, TXN2, TXNDC11, TXNDC12, TXNDC16, TXNDC17, TXNDC2, TXNDC5, TXNDC8, TXNDC9, TXNIP, TXNL1, TXNL4A, TXNL4B, TXNRD1, TXNRD2, TXNRD3, TYK2
- TYMP, TYMS, TYR, TYRO3, TYROBP, TYRP1, TYSND1, TYW1, TYW1B, TYW3, TYW5, U2AF1, U2AF1L4, U2AF2, U2SURP, UACA, UAP1, UAP1L1, UBA1, UBA2, UBA3, UBA5, UBA52, UBA6, UBA7, UBAC1, UBAC2, UBALD1, UBAP1, UBAP1L, UBAP2, UBAP2L, UBASH3A, UBASH3B, UBB, UBC, UBD, UBE2A, UBE2B, UBE2C, UBE2D1, UBE2D2, UBE2D3, UBE2D4, UBE2DNL, UBE2E1, UBE2E2, UBE2E3, UBE2F, UBE2G1
- UBE2G2, UBE2H, UBE2I, UBE2J1, UBE2J2, UBE2K, UBE2L3, UBE2L5, UBE2L6, UBE2M, UBE2N, UBE2NL, UBE2O, UBE2Q1, UBE2Q2, UBE2QL1, UBE2R2, UBE2S, UBE2T, UBE2U, UBE2V1, UBE2V2, UBE2W, UBE2Z, UBE3A, UBE3B, UBE3C, UBE3D, UBE4A, UBE4B, UBFD1, UBIAD1, UBL3, UBL4A, UBL4B, UBL5, UBL7, UBLCP1, UBN1, UBN2, UBOX5, UBP1, UBQLN1, UBQLN2, UBQLN3, UBQLN4, UBQLNL, UBR1, UBR2, UBR3
- UBR4, UBR5, UBR7, UBTD1, UBTD2, UBTF, UBTFL1, UBTFL6, UBXN1, UBXN10, UBXN11, UBXN2A, UBXN2B, UBXN4, UBXN6, UBXN7, UBXN8, UCHL1, UCHL3, UCHL5, UCK1, UCK2, UCKL1, UCMA, UCN, UCN2, UCN3, UCP1, UCP2, UCP3, UEVLD, UFC1, UFD1, UFL1, UFM1, UFSP1, UFSP2, UGCG, UGDH, UGGT1, UGGT2, UGP2, UGT1A1, UGT1A10, UGT1A3, UGT1A4, UGT1A5, UGT1A6, UGT1A7, UGT1A8
- UGT1A9, UGT2A1, UGT2A2, UGT2A3, UGT2B10, UGT2B11, UGT2B15, UGT2B17, UGT2B28, UGT2B4, UGT2B7, UGT3A1, UGT3A2, UGT8, UHMK1, UHRF1, UHRF2, UIMC1, ULBP1, ULBP2, ULBP3, ULK1, ULK2, ULK3, ULK4, UMAD1, UMOD, UMODL1, UMPS, UNC119, UNC119B, UNC13A, UNC13B, UNC13C, UNC13D, UNC45A, UNC45B, UNC50, UNC5A, UNC5B, UNC5C, UNC5CL, UNC79, UNC80, UNC93B1, UNCX, UNG, UNK, UNKL, UPB1
- UPF1, UPF2, UPF3A, UPF3B, UPK1A, UPK3A, UPK3B, UPK3BL1, UPP1, UPP2, UPRT, UQCC1, UQCC2, UQCC3, UQCC4, UQCC5, UQCC6, UQCR10, UQCR11, UQCRB, UQCRC1, UQCRC2, UQCRFS1, UQCRFS1P1, UQCRH, UQCRHL, UQCRQ, URAD, URB1, URB2, URGCP, URI1, URM1, UROC1, UROD, USB1, USE1, USF1, USF2, USF3, USH1C, USH1G, USH2A, USHBP1, USO1, USP1, USP10, USP11, USP12, USP13
- USP14, USP15, USP16, USP17L1, USP17L10, USP17L11, USP17L12, USP17L13, USP17L15, USP17L17, USP17L18, USP17L19, USP17L2, USP17L20, USP17L21, USP17L22, USP17L23, USP17L24, USP17L3, USP17L4, USP17L5, USP17L6P, USP17L7, USP17L8, USP18, USP19, USP2, USP20, USP21, USP22, USP24, USP25, USP26, USP27X, USP28, USP29, USP3, USP30, USP31, USP32, USP33, USP34, USP35, USP36, USP37, USP38, USP39, USP4, USP40, USP42
- USP43, USP44, USP45, USP46, USP47, USP48, USP49, USP5, USP50, USP51, USP53, USP54, USP6, USP6NL, USP7, USP8, USP9X, USP9Y, USPL1, UST, UTF1, UTP11, UTP14A, UTP14C, UTP15, UTP18, UTP20, UTP23, UTP25, UTP3, UTP4, UTP6, UTRN, UTS2, UTY, UVRAG, UVSSA, UXS1, UXT, VAC14, VAMP1, VAMP2, VAMP3, VAMP4, VAMP5, VAMP7, VAMP8, VANGL2, VAPA, VAPB
- VARS1, VARS2, VASH1, VASH2, VASN, VASP, VAT1, VAT1L, VAV1, VAV2, VAV3, VAX1, VAX2, VBP1, VCAM1, VCAN, VCF1, VCF2, VCL, VCP, VCPIP1, VCPKMT, VCX, VCX3A, VCX3B, VCY1B, VDAC1, VDAC2, VDAC3, VDR, VEGFA, VEGFB, VEGFC, VEGFD, VENTX, VEPH1, VEZF1, VEZT, VGF, VGLL1, VGLL2, VGLL3, VGLL4, VHL, VHLL, VIL1, VILL, VIM, VIP, VIPAS39
- VIRMA, VKORC1, VKORC1L1, VLDLR, VMA12, VMA21, VMA22, VMAC, VMP1, VNN1, VNN2, VOPP1, VPREB1, VPREB3, VPS11, VPS13A, VPS13B, VPS13C, VPS13D, VPS16, VPS18, VPS25, VPS26A, VPS26B, VPS26C, VPS28, VPS29, VPS33A, VPS33B, VPS35, VPS35L, VPS36, VPS37A, VPS37B, VPS37C, VPS37D, VPS39, VPS41, VPS45, VPS4A, VPS4B, VPS50, VPS51, VPS52, VPS53, VPS54, VPS72, VPS8, VPS9D1, VRK1
- VRK2, VRK3, VRTN, VSIG1, VSIG10, VSIG10L, VSIG2, VSIG4, VSIG8, VSIR, VSNL1, VSTM1, VSTM2A, VSTM2L, VSTM4, VSX1, VSX2, VTA1, VTI1A, VTI1B, VTN, VWA1, VWA2, VWA3B, VWA5A, VWA5B2, VWA7, VWA8, VWCE, VWDE, VWF, VXN, WAC, WAPL, WARS1, WARS2, WAS, WASF1, WASF2, WASF3, WASH2P, WASH3P, WASH4P, WASH6P, WASHC1, WASHC2A, WASHC2C, WASHC3, WASHC4, WASHC5
- WASL, WBP1, WBP11, WBP1L, WBP2, WBP2NL, WBP4, WDCP, WDFY1, WDFY2, WDFY3, WDFY4, WDHD1, WDPCP, WDR1, WDR11, WDR12, WDR13, WDR17, WDR18, WDR19, WDR20, WDR24, WDR25, WDR26, WDR27, WDR3, WDR31, WDR33, WDR35, WDR36, WDR37, WDR4, WDR41, WDR43, WDR44, WDR45, WDR45B, WDR46, WDR47, WDR48, WDR5, WDR53, WDR54, WDR55, WDR59, WDR5B, WDR6, WDR62, WDR7
- WDR70, WDR72, WDR73, WDR74, WDR75, WDR76, WDR77, WDR81, WDR82, WDR83, WDR83OS, WDR86, WDR87, WDR88, WDR89, WDR90, WDR91, WDR97, WDSUB1, WDTC1, WEE1, WEE2, WFDC2, WFS1, WHAMM, WHAMMP3, WHR1, WHRN, WIPF1, WIPF2, WIPF3, WIPI1, WIPI2, WIZ, WLS, WNK1, WNK2, WNK3, WNK4, WNT1, WNT11, WNT16, WNT2, WNT2B, WNT3, WNT3A, WNT4, WNT5A, WNT5B, WNT6
- WNT7A, WNT7B, WRAP53, WRAP73, WRN, WRNIP1, WSB1, WSB2, WSCD1, WSCD2, WT1, WT1-AS, WTAP, WTIP, WWC1, WWC2, WWC3, WWOX, WWP1, WWP2, WWTR1, XAB2, XAF1, XAGE1B, XAGE2, XAGE3, XBP1, XCR1, XDH, XIAP, XIRP1, XIRP2, XK, XKR4, XKR6, XKR8, XNDC1N, XPA, XPC, XPNPEP1, XPNPEP3, XPO1, XPO4, XPO5, XPO6, XPO7, XPOT, XPR1, XRCC1, XRCC2
- XRCC3, XRCC4, XRCC5, XRCC6, XRN1, XRN2, XRRA1, XXYLT1, XYLB, XYLT1, XYLT2, YAE1, YAF2, YAP1, YARS1, YARS2, YBEY, YBX1, YBX2, YBX3, YDJC, YEATS2, YEATS4, YES1, YIF1A, YIF1B, YIPF1, YIPF2, YIPF3, YIPF4, YIPF5, YIPF6, YIPF7, YJEFN3, YJU2, YJU2B, YKT6, YLPM1, YME1L1, YOD1, YPEL1, YPEL2, YPEL3, YPEL4, YPEL5, YRDC, YTHDC1, YTHDC2, YTHDF1, YTHDF2
- YTHDF3, YWHAB, YWHAE, YWHAG, YWHAH, YWHAQ, YWHAZ, YY1, YY1AP1, YY2, ZAP70, ZAR1, ZAR1L, ZBBX, ZBED1, ZBED10P, ZBED2, ZBED3, ZBED4, ZBED5, ZBED6, ZBP1, ZBTB1, ZBTB10, ZBTB11, ZBTB12, ZBTB14, ZBTB16, ZBTB17, ZBTB18, ZBTB2, ZBTB20, ZBTB21, ZBTB22, ZBTB24, ZBTB25, ZBTB26, ZBTB3, ZBTB32, ZBTB33, ZBTB34, ZBTB37, ZBTB38, ZBTB39, ZBTB4, ZBTB40, ZBTB41, ZBTB42, ZBTB43, ZBTB44
- ZBTB45, ZBTB46, ZBTB47, ZBTB48, ZBTB49, ZBTB5, ZBTB6, ZBTB7A, ZBTB7B, ZBTB7C, ZBTB8A, ZBTB8B, ZBTB8OS, ZBTB9, ZC2HC1A, ZC2HC1B, ZC2HC1C, ZC3H10, ZC3H11A, ZC3H11B, ZC3H11C, ZC3H12A, ZC3H12B, ZC3H12C, ZC3H12D, ZC3H13, ZC3H14, ZC3H15, ZC3H18, ZC3H3, ZC3H4, ZC3H6, ZC3H7A, ZC3H7B, ZC3H8, ZC3HAV1, ZC3HAV1L, ZC3HC1, ZC4H2, ZCCHC10, ZCCHC12, ZCCHC13, ZCCHC14, ZCCHC17, ZCCHC18, ZCCHC2, ZCCHC24, ZCCHC3, ZCCHC4, ZCCHC7
- ZCCHC8, ZCCHC9, ZCRB1, ZCWPW1, ZCWPW2, ZDBF2, ZDHHC1, ZDHHC11, ZDHHC11B, ZDHHC12, ZDHHC13, ZDHHC14, ZDHHC15, ZDHHC16, ZDHHC17, ZDHHC18, ZDHHC19, ZDHHC2, ZDHHC20, ZDHHC21, ZDHHC22, ZDHHC23, ZDHHC24, ZDHHC3, ZDHHC4, ZDHHC5, ZDHHC6, ZDHHC7, ZDHHC8, ZDHHC9, ZEB1, ZEB2, ZER1, ZFAND1, ZFAND2A, ZFAND2B, ZFAND3, ZFAND4, ZFAND5, ZFAND6, ZFAT, ZFC3H1, ZFHX2, ZFHX3, ZFHX4, ZFP1, ZFP14, ZFP2, ZFP28, ZFP3
- ZFP30, ZFP36, ZFP36L1, ZFP36L2, ZFP37, ZFP41, ZFP42, ZFP57, ZFP62, ZFP64, ZFP69, ZFP69B, ZFP82, ZFP90, ZFP91, ZFP92, ZFPL1, ZFPM1, ZFPM2, ZFR, ZFR2, ZFTA, ZFTRAF1, ZFX, ZFY, ZFYVE1, ZFYVE16, ZFYVE19, ZFYVE21, ZFYVE26, ZFYVE27, ZFYVE28, ZFYVE9, ZG16, ZG16B, ZGLP1, ZGPAT, ZGRF1, ZHX1, ZHX2, ZHX3, ZIC1, ZIC2, ZIC3, ZIC4, ZIC5, ZIK1, ZIM2, ZIM3, ZKSCAN1
- ZKSCAN2, ZKSCAN3, ZKSCAN4, ZKSCAN5, ZKSCAN7, ZKSCAN8, ZMAT1, ZMAT2, ZMAT3, ZMAT4, ZMAT5, ZMIZ1, ZMIZ2, ZMPSTE24, ZMYM1, ZMYM2, ZMYM3, ZMYM4, ZMYM5, ZMYM6, ZMYND10, ZMYND11, ZMYND12, ZMYND15, ZMYND19, ZMYND8, ZNF10, ZNF100, ZNF101, ZNF106, ZNF107, ZNF112, ZNF114, ZNF117, ZNF12, ZNF121, ZNF124, ZNF131, ZNF132, ZNF133, ZNF134, ZNF135, ZNF136, ZNF137P, ZNF138, ZNF14, ZNF140, ZNF141, ZNF142, ZNF143
- ZNF146, ZNF148, ZNF154, ZNF155, ZNF157, ZNF16, ZNF160, ZNF165, ZNF169, ZNF17, ZNF174, ZNF175, ZNF177, ZNF18, ZNF180, ZNF181, ZNF182, ZNF184, ZNF185, ZNF189, ZNF19, ZNF195, ZNF197, ZNF2, ZNF20, ZNF200, ZNF202, ZNF205, ZNF207, ZNF208, ZNF211, ZNF212, ZNF213, ZNF214, ZNF215, ZNF217, ZNF219, ZNF22, ZNF221, ZNF222, ZNF223, ZNF224, ZNF225, ZNF226, ZNF227, ZNF229, ZNF23, ZNF230, ZNF232, ZNF233
- ZNF234, ZNF235, ZNF236, ZNF239, ZNF24, ZNF248, ZNF25, ZNF250, ZNF251, ZNF253, ZNF254, ZNF256, ZNF257, ZNF26, ZNF260, ZNF263, ZNF264, ZNF266, ZNF267, ZNF268, ZNF273, ZNF274, ZNF275, ZNF276, ZNF277, ZNF28, ZNF280A, ZNF280B, ZNF280C, ZNF280D, ZNF281, ZNF282, ZNF283, ZNF284, ZNF285, ZNF286A, ZNF286B, ZNF287, ZNF292, ZNF296, ZNF3, ZNF30, ZNF300, ZNF302, ZNF304, ZNF311, ZNF316, ZNF317, ZNF318, ZNF319
- ZNF32, ZNF320, ZNF321P, ZNF322, ZNF324, ZNF324B, ZNF326, ZNF329, ZNF330, ZNF331, ZNF333, ZNF334, ZNF335, ZNF337, ZNF33A, ZNF33B, ZNF34, ZNF341, ZNF343, ZNF345, ZNF346, ZNF347, ZNF35, ZNF350, ZNF354A, ZNF354B, ZNF354C, ZNF355P, ZNF358, ZNF362, ZNF365, ZNF366, ZNF367, ZNF37A, ZNF382, ZNF383, ZNF384, ZNF385A, ZNF385B, ZNF385C, ZNF385D, ZNF391, ZNF394, ZNF395, ZNF396, ZNF397, ZNF398, ZNF404, ZNF407, ZNF408
- ZNF41, ZNF410, ZNF414, ZNF415, ZNF416, ZNF417, ZNF418, ZNF419, ZNF420, ZNF423, ZNF425, ZNF426, ZNF428, ZNF429, ZNF43, ZNF430, ZNF431, ZNF432, ZNF433, ZNF436, ZNF438, ZNF439, ZNF44, ZNF440, ZNF441, ZNF442, ZNF443, ZNF444, ZNF445, ZNF446, ZNF449, ZNF45, ZNF451, ZNF454, ZNF460, ZNF461, ZNF462, ZNF467, ZNF468, ZNF469, ZNF470, ZNF471, ZNF473, ZNF474, ZNF479, ZNF48, ZNF480, ZNF483, ZNF484, ZNF485
- ZNF486, ZNF487, ZNF488, ZNF490, ZNF491, ZNF492, ZNF493, ZNF496, ZNF497, ZNF500, ZNF501, ZNF502, ZNF503, ZNF506, ZNF507, ZNF510, ZNF511, ZNF512, ZNF512B, ZNF513, ZNF514, ZNF516, ZNF517, ZNF518A, ZNF518B, ZNF519, ZNF521, ZNF524, ZNF525, ZNF526, ZNF527, ZNF528, ZNF529, ZNF530, ZNF532, ZNF534, ZNF536, ZNF540, ZNF541, ZNF542P, ZNF543, ZNF544, ZNF546, ZNF547, ZNF548, ZNF549, ZNF550, ZNF551, ZNF552, ZNF554
- ZNF555, ZNF556, ZNF557, ZNF558, ZNF559, ZNF560, ZNF561, ZNF562, ZNF563, ZNF564, ZNF565, ZNF566, ZNF567, ZNF568, ZNF569, ZNF57, ZNF570, ZNF571, ZNF572, ZNF573, ZNF574, ZNF575, ZNF576, ZNF577, ZNF578, ZNF579, ZNF580, ZNF581, ZNF582, ZNF583, ZNF584, ZNF585A, ZNF585B, ZNF586, ZNF587, ZNF587B, ZNF589, ZNF592, ZNF593, ZNF594, ZNF595, ZNF596, ZNF597, ZNF598, ZNF599, ZNF600, ZNF605, ZNF606, ZNF607, ZNF608
- ZNF609, ZNF610, ZNF611, ZNF613, ZNF614, ZNF615, ZNF616, ZNF618, ZNF619, ZNF620, ZNF621, ZNF622, ZNF623, ZNF624, ZNF625, ZNF626, ZNF627, ZNF628, ZNF629, ZNF630, ZNF638, ZNF639, ZNF641, ZNF644, ZNF646, ZNF648, ZNF649, ZNF652, ZNF653, ZNF654, ZNF655, ZNF658, ZNF658B, ZNF66, ZNF660, ZNF662, ZNF664, ZNF665, ZNF667, ZNF668, ZNF669, ZNF670, ZNF671, ZNF672, ZNF674, ZNF675, ZNF676, ZNF677, ZNF678, ZNF679
- ZNF680, ZNF681, ZNF682, ZNF683, ZNF684, ZNF687, ZNF688, ZNF689, ZNF69, ZNF691, ZNF692, ZNF695, ZNF696, ZNF697, ZNF699, ZNF7, ZNF70, ZNF700, ZNF701, ZNF702P, ZNF703, ZNF704, ZNF705A, ZNF705B, ZNF705D, ZNF705EP, ZNF705G, ZNF706, ZNF707, ZNF708, ZNF709, ZNF71, ZNF710, ZNF711, ZNF713, ZNF714, ZNF716, ZNF717, ZNF718, ZNF721, ZNF722, ZNF723, ZNF724, ZNF726, ZNF726P1, ZNF727, ZNF728, ZNF729, ZNF730, ZNF732
- ZNF735, ZNF736, ZNF737, ZNF738, ZNF74, ZNF740, ZNF746, ZNF747, ZNF749, ZNF750, ZNF75A, ZNF75CP, ZNF75D, ZNF76, ZNF761, ZNF763, ZNF764, ZNF765, ZNF766, ZNF768, ZNF77, ZNF770, ZNF771, ZNF772, ZNF773, ZNF774, ZNF775, ZNF776, ZNF777, ZNF778, ZNF780A, ZNF780B, ZNF781, ZNF782, ZNF783, ZNF784, ZNF785, ZNF786, ZNF787, ZNF788P, ZNF789, ZNF79, ZNF790, ZNF791, ZNF792, ZNF793, ZNF799, ZNF8, ZNF80, ZNF800
- ZNF804A, ZNF804B, ZNF805, ZNF808, ZNF81, ZNF813, ZNF814, ZNF816, ZNF818P, ZNF821, ZNF823, ZNF826P, ZNF827, ZNF829, ZNF83, ZNF830, ZNF833P, ZNF835, ZNF836, ZNF837, ZNF839, ZNF84, ZNF840P, ZNF841, ZNF843, ZNF844, ZNF845, ZNF846, ZNF85, ZNF850, ZNF852, ZNF853, ZNF860, ZNF862, ZNF865, ZNF875, ZNF876P, ZNF878, ZNF879, ZNF880, ZNF883, ZNF888, ZNF891, ZNF892, ZNF90, ZNF91, ZNF92, ZNF93, ZNF98, ZNF99
- ZNFX1, ZNG1A, ZNG1B, ZNG1C, ZNG1E, ZNG1F, ZNHIT1, ZNHIT2, ZNHIT3, ZNHIT6, ZNRD2, ZNRF1, ZNRF2, ZNRF4, ZP2, ZPBP, ZPBP2, ZPLD1, ZPR1, ZRANB1, ZRANB2, ZRANB3, ZRSR2, ZRSR2P1, ZSCAN1, ZSCAN10, ZSCAN12, ZSCAN16, ZSCAN18, ZSCAN2, ZSCAN20, ZSCAN21, ZSCAN22, ZSCAN23, ZSCAN25, ZSCAN26, ZSCAN29, ZSCAN30, ZSCAN31, ZSCAN32, ZSCAN4, ZSCAN5A, ZSCAN5B, ZSCAN5C, ZSCAN5DP, ZSCAN9, ZSWIM1, ZSWIM2, ZSWIM3, ZSWIM4
- ZSWIM5, ZSWIM6, ZSWIM7, ZSWIM8, ZSWIM9, ZUP1, ZW10, ZWILCH, ZWINT, ZXDA, ZXDB, ZXDC, ZYG11A, ZYG11B, ZYX, ZZEF1, ZZZ3